GudR regulon
Methylibium petroleiphilum PM1, RegPrecise 3

Biological process: Glucarate utilization
Regulator family: LacI
Regulator locus tag: Mpe_A0968
Regulog: GudR - Comamonadaceae
Regulator type: Transcription factor
Size: 3 genes in 2 operons
Method: comparative genomics reconstruction; positions are relative to the first gene's start codon

Regulated operons:
- tctC4-gudD. Sites: GAACGGTAGCGCTACCATTT at -73 (score 6); AGACGATAGCGCTACCAGAT at -51 (score 4.8). Genes: tctC4 (Mpe_A0969): Tripartite tricarboxylate transporter family receptor, putative transporter for uronates; gudD (Mpe_A0970): Glucarate dehydratase (EC 4.2.1.40).
- gudR. Site: GGATGGTAGCGGTGTCATCT at -36 (score 5.5). Genes: gudR (Mpe_A0968): Predicted D-glucarate utilization regulator, LacI family.
